Reaction: D-glucose + cyanidin 3-O-[6-O-(4-coumaroyl)-beta-D-glucosyl-(1->6)]-[beta-D-xylosyl-(1->2)]-beta-D-galactoside + H(+) = cyanidin 3-O-(6-O-glucosyl-2-O-xylosylgalactoside) betaine + 1-O-[(E)-4-coumaroyl]-beta-D-glucose
Mass and charge balanced.
Compounds:
- D-glucose (MNXM1364061; chebi:4167), C6H12O6, charge 0, SMILES OC[C@H]1OC(O)[C@H](O)[C@@H](O)[C@@H]1O
- cyanidin 3-O-[6-O-(4-coumaroyl)-beta-D-glucosyl-(1->6)]-[beta-D-xylosyl-(1->2)]-beta-D-galactoside (MNXM1368634; metacycM:CPD-15000), C41H43O22, charge -1, SMILES O=C(/C=C/C1=CC=C(O)C=C1)OC[C@H]1O[C@@H](OC[C@H]2O[C@H](OC3=CC4=C([O-])C=C([O-])C=C4[O+]=C3C3=CC=C(O)C(O)=C3)[C@H](O[C@@H]3OC[C@@H](O)[C@H](O)[C@H]3O)[C@@H](O)[C@H]2O)[C@H](O)[C@@H](O)[C@@H]1O
- H(+) (MNXM1; mnx:PROTON), H, charge 1, SMILES [H+]
- cyanidin 3-O-(6-O-glucosyl-2-O-xylosylgalactoside) betaine (MNXM1368532; chebi:77771), C32H38O20, charge 0, SMILES [O-]C1=CC(O)=CC2=[O+]C(C3=CC(O)=C(O)C=C3)=C(O[C@@H]3O[C@H](CO[C@@H]4O[C@H](CO)[C@@H](O)[C@H](O)[C@H]4O)[C@H](O)[C@H](O)[C@H]3O[C@@H]3OC[C@@H](O)[C@H](O)[C@H]3O)C=C12
- 1-O-[(E)-4-coumaroyl]-beta-D-glucose (MNXM8980; chebi:71498), C15H18O8, charge 0, SMILES O=C(/C=C/C1=CC=C(O)C=C1)O[C@@H]1O[C@H](CO)[C@@H](O)[C@H](O)[C@H]1O

The same reaction in each source database:
- MetaCyc: cyanidin 3-O-[beta-D-glucosyl-(1->6)]-[beta-D-xylosyl-(1->2)]-beta-D-galactoside + 1-O-(4-coumaroyl)-beta-D-glucose => cyanidin 3-O-[6-O-(4-coumaroyl)-beta-D-glucosyl-(1->6)]-[beta-D-xylosyl-(1->2)]-beta-D-galactoside + D-glucopyranose + H+

Names: cyanidin 3-O-(6-O-glucosyl-2-O-xylosylgalactoside) 6'''-O-hydroxycinnamoyltransferase
EC numbers: 2.3.1.213 (cyanidin 3-O-(6-O-glucosyl-2-O-xylosylgalactoside) 6'''-O-hydroxycinnamoyltransferase)
Source identifiers: MetaCyc RXN-13962
MetaNetX MNXR197625
